cardiolipin biosynthesis II

Organisms with evidence: Arabidopsis thaliana col, Homo sapiens, Vigna radiata radiata
Source: MetaCyc

Reactions in order:
1. a CDP-diacylglycerol + sn-glycerol 3-phosphate => CMP + 1-(3-sn-phosphatidyl)-sn-glycerol 3-phosphate + H+ (EC 2.7.8.5; PHOSPHAGLYPSYN-RXN)
   enzyme: phosphatidylglycerolphosphate synthase, gene not recorded; cofactors: Mn2+; activated by Triton X-100
   enzyme: CDP-diacylglycerol glycerol-3-phosphate 3-phosphatidyltransferase [Arabidopsis thaliana], encoded by PGPS1 (At2g39290); cofactors: Mn2+; activated by Triton X-100; inhibited by Ca2+
   enzyme: CDP-diacylglycerol--glycerol-3-phosphate 3-phosphatidyltransferase [Staphylococcus aureus], encoded by pgsA (Q2FZ11)
   enzyme: CDP-diacylglycerol--glycerol-3-phosphate 3-phosphatidyltransferase [Homo sapiens], encoded by PGS1 (Q32NB8)
   enzyme: phosphatidylglycerolphosphate synthase [Arabidopsis thaliana], encoded by PGPS2 (At3g55030); cofactors: Mn2+; activated by Triton X-100; inhibited by Ca2+
   enzyme: CDP-diacylglycerol—glycerol-3-phosphate 3-phosphatidyltransferase [Escherichia coli], encoded by pgsA (b1912); cofactors: Mg2+; inhibited by Ca2+, a CDP-diacylglycerol, a CDP-diacylglycerol (uncompetitive), L-glyceraldehyde 3-phosphate (competitive), sn-glycerol 3-phosphate; located in inner membrane (sensu Gram-negative Bacteria)
2. 1-(3-sn-phosphatidyl)-sn-glycerol 3-phosphate + H2O => an L-1-phosphatidyl-sn-glycerol + phosphate (EC 3.1.3.27; PGPPHOSPHA-RXN)
   enzyme: phosphatidylglycerophosphatase [Staphylococcus aureus], encoded by pgpB (Q2FYL6)
   enzyme: phosphatidylglycerophosphatase [Escherichia coli], encoded by pgpB (b1278); located in inner membrane (sensu Gram-negative Bacteria), outer membrane (sensu Gram-negative Bacteria)
   enzyme: phosphatidylglycerolphosphate phosphatase, gene not recorded; cofactors: Mg2+; inhibited by Mn2+, Triton X-100
   enzyme: phosphatidylglycerophosphatase [Escherichia coli], encoded by pgpC (b2560); cofactors: Mg2+; inhibited by phosphate, Hg2+, sodium fluoride; located in inner membrane (sensu Gram-negative Bacteria)
   enzyme: phosphatidylglycerophosphatase [Escherichia coli], encoded by pgpA (b0418); cofactors: Mg2+; located in inner membrane (sensu Gram-negative Bacteria)
3. a CDP-diacylglycerol + an L-1-phosphatidyl-sn-glycerol => a cardiolipin + CMP + H+ (EC 2.7.8.41; RXN-8141)
   enzyme: cardiolipin synthase [Xanthomonas campestris pv. campestris str. 8004], encoded by xc_0186 (Q8PE06)
   enzyme: cardiolipin synthase [Arabidopsis thaliana], encoded by AT4G04870 (At4g04870); cofactors: Mn2+; inhibited by Triton X-100; located in mitochondrion

Genes (9): PGPS1, pgsA, PGS1, PGPS2, pgpB, pgpC, pgpA, xc_0186, AT4G04870

Identifier: PWY-5269
Pathway class: Cardiolipin Biosynthesis
Part of: superpathway of cardiolipin biosynthesis (bacteria)
Linked pathways: a CDP-diacylglycerol -> CDP-diacylglycerol biosynthesis I
Expected taxonomic range: Eukaryota
References: PMID 12609031, 12232283, 11741606, 15811335

Summary:
a cardiolipin is an anionic membrane phospholipid. Along with phosphatidylglycerol, the anionic lipids are important for the biogenesis and function of membranes. Cardiolipin is present in the plasma membrane of bacteria and in the mitochondrial membrane in eukaryotes.

A main difference exists between bacterial and eukaryotic cardiolipin biosynthesis; In bacteria cardiolipin is formed by the condensation of two molecules of an L-1-phosphatidyl-glycerol, while in eukaryotes it is formed from one molecule of a CDP-diacylglycerol and one molecule of an L-1-phosphatidyl-glycerol.

In all eukaryotes, cardiolipin biosynthesis occurs in the inner mitochondrial membrane [PMID 15811335]. In mung bean mitochondria, the phosphatidylglycerolphosphate phosphatase activity is much higher than the phosphatidylglycerolphosphate synthase activity, resulting in a quick turn over of phosphatidylglycerolphosphate to phosphatidylglycerol [PMID 12232283]. In fact, phosphatidylglycerolphosphate is not detected in mitochondrial membranes of mung beans.

It is noteworthy that, in addition to being synthesized in mitochondria, phosphatidylglycerol may also be imported from the endoplasmic reticulum to serve as the cardiolipin precursor [PMID 12609031].

The reaction catalyzed by phosphatidylglycerolphosphate synthase is the rate-limiting step of cardiolipin biosynthesis.
